Pathway figure: Common downstream targets for cancers of the breast (blue dots), colon (green dots), lung (red dots), and prostate (brown dots)
Paper: Downstream targets of GWAS-detected genes for breast, lung, and prostate and colon cancer converge to G1/S transition pathway. Olga Y. Gorlova, et al. Hum Mol Genet. 2017 Apr 15;26(8):1465-1471. PMC6317572, F2
Possible Homo sapiens genes, matched automatically to the figure's text: ATM, ATR, SMAD3, SMAD4, CDKN1B, CDKN1A, CDKN2B, CDKN2A, GSK3B, CDC25A, SKP2, CDK6, CDK4, CDK2

Caption: Common downstream targets for cancers of the breast (blue dots), colon (green dots), lung (red dots), and prostate (brown dots). All genes, except DP-1, from G1/S transition pathway are common downstream targets for at least one cancer type.
